Organism: Homo sapiens
Source: CORUM
Cell line: HEK293 cells
Purification: coimmunoprecipitation
Reference: PMID 28411124

Subunits (2):
- CHRM3 (cholinergic receptor muscarinic 3): Muscarinic acetylcholine receptor M3
- OPRM1 (opioid receptor mu 1): Mu-type opioid receptor

Complex: CHRM3-OPRM1 complex
The activation of M3 muscarinic receptors, which couples preferentially to G(alpha)q/11 proteins, facilitates the desensitization, down-regulation and internalization of mu opioid (MOP) receptors by morphine when both receptors are co-expressed in Flp-In T-REx HEK293 cells. Particularly in the case of the facilitation of MOP receptor endocytosis by morphine, this process is not dependent on the activation of PKC (PMID: 28411124).
Synonyms: M3-MOP heteromer
Functions: plasma membrane; G protein-coupled receptor signaling pathway; G protein-coupled acetylcholine receptor signaling pathway; G protein-coupled opioid receptor signaling pathway
